Caption: Outline of TOR/FRAP pathways. Extracellular signals pass through the Tor and FRAP proteins, suppressing quiescence or meiosis and promoting cell cycle progression. The pathway can also be activated with cell-permeable RNA ligands that inhibit protein synthesis, a process reminiscent of the activation of the Mec1p-mediated pathway by cell-permeable DNA ligands or by inhibitors of DNA synthesis ().
Paper: Target of rapamycin proteins and their kinase activities are required for meiosis. Xiao-Feng Zheng, et al. Proc Natl Acad Sci U S A. 1997 Apr 1;94(7):3070-3075. PMC20323, F6
Pathway figure: Outline of TOR/FRAP pathways
